SynGO synapse annotation of Itgb1
Organism: Rattus norvegicus
Type: Gene Ontology causal activity model
Rationale: Fig.1 Detected in spine with antibodies that detect activated β1 integrin (Act-β1) - Based on the known transmembrane topology of the protein, the "integral component of ... membrane" term was chosen.. Experimental description: "Acute transverse hippocampal slices (350 μm) were prepared from young adult (30- to 60-d-old) male Sprague Dawley rats using a Leica Vibroslicer (VT 1000S) or McIlwain tissue chopper, as described previously (Kramár et al., 2002, 2006; Chen et al., 2007)."
Gene products: Itgb1

Annotated activities:
1. activity of Itgb1 [confocal microscopy, immunodetection assay: PMID 22973009]
   occurs in: postsynaptic membrane (part of glutamatergic synapse (part of hippocampal formation)) [PMID 22973009]